Pathway figure: Glutamine deprivation induces cell death or growth arrest
Paper: Targeting Glutamine Induces Apoptosis: A Cancer Therapy Approach. Lian Chen, et al. Int J Mol Sci. 2015 Sep;16(9):22830-22855. PMC4613338, Figure 3
Possible Homo sapiens genes, matched automatically to the figure's text: TNKS, BCL2, PARP10, TNF, TIPARP, PARP9, ATF7IP, PARP15, MAPK9, PARP2, PARP4, TNKS2, BAX, PARP3, PARP16, PARP6, GADD45A, PARP11, BCL2L1, DDIT3, PARP14, FAS, MAPK8, MAPK10, PARP8, PARP1, PARP12

Caption: Glutamine deprivation induces cell death or growth arrest. Glutamine deprivation makes cells sensitive to Fas (CD95) ligand, TNF-α and heat shock-mediated apoptosis. Glutamine deprivation induces apoptosis through extrinsic or intrinsic pathway, which is dependent on cell type and cell condition. Cyt c, cytochrome c; C-PARP, cleaved-PARP; t-Bid, truncated Bid; ΔΨ, mitochondrial membrane potential; GADD, growth arrest and DNA damage-induced genes; ROS, reactive oxygen species; JNK, c-Jun N-terminal kinase; HSP70, heat shock protein 70. ┴, inhibiting effect; bold arrow, decreased p62 and ΔΨ after glutamine deprivation.
